MNXR95114: reaction in the MetaNetX namespace

Reaction: D-glucose = aldehydo-D-glucose
Mass and charge balanced.
Compounds:
- D-glucose (MNXM1364061; chebi:4167), C6H12O6, charge 0, SMILES OC[C@H]1OC(O)[C@H](O)[C@@H](O)[C@@H]1O
- aldehydo-D-glucose (MNXM1364062; chebi:42758), C6H12O6, charge 0, SMILES O=C[C@H](O)[C@@H](O)[C@H](O)[C@H](O)CO

The same reaction in each source database:
- MetaCyc RXN-14408: aldehydo-D-glucose <=> D-glucopyranose
- ModelSEED rxn42277: D-Glucose = D-Glucose
